Organism: Homo sapiens
Source: CORUM
Cell line: in vitro
Purification: x-ray crystallography
Reference: PMID 21778401

Subunits (1):
- TOP2B (DNA topoisomerase II beta): DNA topoisomerase 2-beta; 2 copies

Complex: TOP2B homodimer
TOP2B is a type II topoisomerase, an enzyme that generates transient DNA double-strand breaks and solves topological problems during replication and transcription (eg., removes DNA supercoils, knots, and catenanes).
Functions: DNA replication; chromosome organization
Drugs: Using X-ray analysis, it was shown that the topoisomerase inhibitor etoposide binds to the TOP2B homodimer (PMID: 21778401).
